apatinib
Mus musculus, Comparative Toxicogenomics Database, MeSH C553458

Effects on cell and tissue processes:
- [Arsenic Trioxide co-treated with apatinib] results in increased negative regulation of cell population proliferation, in Lung (PMID 39223679)
